Pathway figure: Reconstruction of the C1 metabolism at the organismal level in the microbial communities inhabiting petroleum‐polluted marine sediments based on the proteome analysis
Paper: Metaproteomics and metabolomics analyses of chronically petroleum‐polluted sites reveal the importance of general anaerobic processes uncoupled with degradation. Rafael Bargiela, et al. Proteomics. 2015 Oct;15(20):3508-3520. PMC4973819, F3

Caption: Reconstruction of the C1 metabolism at the organismal level in the microbial communities inhabiting petroleum‐polluted marine sediments based on the proteome analysis. Panels A, B and C, represent the active pathways in HAV, MES and PRI, respectively. The complete C1 metabolism that included the metabolic coupling of CH4 and CH3OH metabolism and the Wood‐Ljungdahl pathway is shown in Panel (D). As shown, only a small portion of the reactions within the entire C1 metabolism (D) was identified as being active in HAV, MES and PRI (A–C). The presence of enzymes for each transformation and the taxonomic affiliation of polypeptides are shown. Circles in A–C represent the relative number of proteins (referred to the total number proteins assigned to these pathways) in a sample assigned to each taxonomic group (the total number of proteins of each is indicated in the circles). Solid lines (HAV, blue; MES, red; PRI, green) in A–C display the syntrophy between different members as they participate in contiguous reactions, as described in panel (D). The relative number of proteins assigned to these syntrophic reactions is presented by the line thickness. In panels (A–C), the grey colour indicates transformations for which no proteins in the proteome were identified, whereas the black colour represents transformations for which proteins were found (putatively active reactions). Transformations in the CH4 and CH3OH metabolism for which no proteome evidence were found (e.g., the glutathione (GSH) pathway connecting methanol with CO2) are not indicated. Note: the representation of CO2 in a circle (bottom of each panel) represents the presence of a carbon dioxide concentrating carboxysome shell protein, a structural protein involved in CO2 accumulation within the cells, but with no catalytic function.
